CODAS syndrome
KEGG disease H01824
Also called: Cerebral, ocular, dental, auricular, and skeletal anomalies syndrome
Category: Congenital malformation

CODAS (cerebral, ocular, dental, auricular, skeletal anomalies) syndrome is a rare multiple congenital anomalies syndrome. The anomalies referred to in the acronym are as follows: cerebral-developmental delay, ocular-cataracts, dental-aberrant cusp morphology and delayed eruption, auricular-malformations of the external ear, and skeletal-spondyloepiphyseal dysplasia. The disorder is highly distinctive with characteristic features consisting of developmental delay, cataracts, unusual enamel projections, overfolded and crumpled ears, epiphyseal dysplasia, and dysmorphic features (grooved nose, ptosis). Recently, mutations in LONP1 gene have been mapped and identified as causative of this disorder. LONP1 encodes Lon protease, a homohexameric enzyme that mediates protein quality control, respiratory-complex assembly, gene expression, and stress responses in mitochondria.

Genes
LONP1 (lon peptidase 1, mitochondrial)

Classification
Human diseases in ICD-11 classification > 20 Developmental anomalies > Multiple developmental anomalies or syndromes > LD2F  Syndromes with multiple structural anomalies, without predominant body system involvement

Cross-references
ICD-11: LD2F.Y
MeSH: C536434
OMIM: 600373

References
Innes AM et al. Third case of cerebral, ocular, dental, auricular, skeletal anomalies (CODAS) syndrome, further delineating a new malformation syndrome: first report of an affected male and review of literature.
Dikoglu E et al. Mutations in LONP1, a mitochondrial matrix protease, cause CODAS syndrome. Am J Med Genet A 167:1501-9 (2015) doi:10.1002/ajmg.a.37029
Pinti M et al. Emerging role of Lon protease as a master regulator of mitochondrial functions. Biochim Biophys Acta 1857:1300-6 (2016) doi:10.1016/j.bbabio.2016.03.025
Strauss KA et al. CODAS syndrome is associated with mutations of LONP1, encoding mitochondrial AAA+ Lon protease. Am J Hum Genet 96:121-35 (2015) doi:10.1016/j.ajhg.2014.12.003
